Reaction: diphosphate (MNXM11) + CO2 (MNXM13) + 2-demethylmenaquinone-8 (MNXM2178) = octaprenyl diphosphate (MNXM1372304) + 1,4-dihydroxy-2-naphthoate (MNXM552)
Not balanced or not checked.
Compounds:
- diphosphate (MNXM11; chebi:33019), HO7P2, charge -3, SMILES [H]OP(=O)([O-])OP(=O)([O-])[O-]
- CO2 (MNXM13; chebi:16526), CO2, charge 0, SMILES O=C=O
- 2-demethylmenaquinone-8 (MNXM2178; chebi:48455), C50H70O2, charge 0, SMILES CC(C)=CCC/C(C)=C/CC/C(C)=C/CC/C(C)=C/CC/C(C)=C/CC/C(C)=C/CC/C(C)=C/CC/C(C)=C/CC1=CC(=O)C2=CC=CC=C2C1=O
- octaprenyl diphosphate (MNXM1372304; chebi:53045), C40H68O7P2, charge 0, SMILES CC(C)=CCCC(C)=CCCC(C)=CCCC(C)=CCCC(C)=CCCC(C)=CCCC(C)=CCCC(C)=CCOP(=O)(O)OP(=O)(O)O
- 1,4-dihydroxy-2-naphthoate (MNXM552; chebi:11173), C11H7O4, charge -1, SMILES O=C([O-])C1=C(O)C2=C(C=CC=C2)C(O)=C1

The same reaction in each source database:
- BiGG: 2-Demethylmenaquinone 8 + CO2 CO2 + H+ + Diphosphate = 1,4-Dihydroxy-2-naphthoate + All-trans-Octaprenyl diphosphate

Names: 1,4-dihydroxy-2-naphthoate octaprenyltransferase

Source identifiers: BiGG DHNAOT
MetaNetX MNXR198923
